# Curcumin Drug Metabolism Action Pathway (PW146423)

Organism: Homo sapiens
Category: Drug Action

## Compounds and other labels in the diagram
Curcumin